S-methyl-L-cysteinyl-[protein] (cpd41810) in ModelSEED biochemistry

Formed in:
- L-cysteinyl-[protein] + a 6-O-methyl-2'-deoxyguanosine in DNA <=> S-methyl-L-cysteinyl-[protein] + a 2'-deoxyguanosine in DNA (rxn49587)
- L-cysteinyl-[protein] + a 4-O-methyl-thymidine in DNA <=> S-methyl-L-cysteinyl-[protein] + a thymidine in DNA (rxn53497)
- L-cysteinyl-[protein] + (2'-deoxyribonucleoside 5'-methylphosphotriester)-DNA <=> H+ + S-methyl-L-cysteinyl-[protein] + 2'-deoxyribonucleotide-DNA (rxn54075)
- S-Adenosyl-L-methionine + L-cysteinyl-[protein] <=> S-Adenosyl-homocysteine + H+ + S-methyl-L-cysteinyl-[protein] (rxn56109)